MNXR95784: Apolipoprotein N-acyltransferase (phosphatidylglycerol, periplasm)

Reaction: H(+) (MNXM1) + 2-hexadecanoyl-sn-glycero-3-phospho-(1'-sn-glycerol) (MNXM34740) + Lipoprotein (MNXM7493) = dipalmitoyl phosphatidylglycerol (MNXM734041) + apolipoprotein
Mass and charge balanced.
Compounds:
- H(+) (MNXM1; mnx:PROTON), H, charge 1, SMILES [H+]
- 2-hexadecanoyl-sn-glycero-3-phospho-(1'-sn-glycerol) (MNXM34740; slm:000046415), C22H44O9P, charge -1, SMILES CCCCCCCCCCCCCCCC(=O)O[C@H](CO)COP(=O)([O-])OC[C@@H](O)CO
- Lipoprotein (MNXM7493; biggM:lpp), C19H35NO2S*2, charge 0, SMILES [*]SCC(NC(=O)CCCCCCCCCCCCCCC)C([*])=O
- dipalmitoyl phosphatidylglycerol (MNXM734041; chebi:60724), C38H75O10P, charge 0, SMILES CCCCCCCCCCCCCCCC(=O)OCC(COP(=O)(O)OCC(O)CO)OC(=O)CCCCCCCCCCCCCCC
- apolipoprotein (named as in the source reaction)

The same reaction in each source database:
- BiGG ALPATG160pp (Apolipoprotein N-acyltransferase (phosphatidylglycerol, periplasm)): 2-Acyl-sn-glycero-3-phosphoglycerol (n-C16:0) + Lipoprotein = Applipoprotein + Phosphatidylglycerol (dihexadecanoyl, n-C16:0)
